Tcea3 (MGI:MGI:1196908)
Organism: Mus musculus
Type: Gene Ontology causal activity model

Other statements:
- Tcea3 (located in nucleus) [direct assay: PMID 19796622]